Organism: Methylobacterium nodulans (strain LMG 21967 / CNCM I-2342 / ORS 2060)

Sub-pathway: AMP from IMP
Step 1 of 2: Adenylosuccinate synthetase, gene purA (Mnod_7581), UniProt B8IPM5, EC 6.3.4.4
  IMP + L-aspartate + GTP = N(6)-(1,2-dicarboxyethyl)-AMP + GDP + phosphate + 2 H(+) [RHEA:15753]
  Cofactors: Mg(2+)
  Location: Cytoplasm
  Evidence for the pathway: by sequence model

Pathway: AMP biosynthesis via de novo pathway (purine metabolism) in Methylobacterium nodulans (strain LMG 21967 / CNCM I-2342 / ORS 2060).
